# ArsR protein (arsR, PA2277)

Organism: Pseudomonas aeruginosa PAO1
Location: Unknown
General function: regulation of transcription, DNA-templated, regulation of response to stimulus
Specific function: sequence-specific DNA binding transcription factor activity

## Gene Ontology
Function: sequence-specific DNA binding transcription factor activity
Process: regulation of transcription, DNA-templated; regulation of response to stimulus